PPIL3 (peptidylprolyl isomerase (cyclophilin)-like 3)
Signalling relations curated in SPIKE. Organism: Homo sapiens.

- Interacts with: SLU7 (Y2H) [PMID 16189514]